Curated chemical-gene interactions, Comparative Toxicogenomics Database
Organism: Homo sapiens

The compound analog results in increased degradation of protein:
- RAF1 (PMID 22895790)

The compound results in increased degradation of protein:
- RAF1 (PMID 22895790)

Interactions in context:
- the compound analog inhibits the reaction [HSP90AA1 protein binds to PTGES3 protein] (PMID 22895790)
- the compound binds to and results in decreased activity of HSP90AA1 protein (PMID 22895790)
- the compound inhibits the reaction [HSP90AA1 protein binds to PTGES3 protein] (PMID 22895790)
- the compound inhibits the reaction [tanespimycin binds to HSP90AA1 protein] (PMID 22895790)
- the compound analog inhibits the reaction [HSP90AB1 protein binds to PTGES3 protein] (PMID 22895790)
- the compound binds to and results in decreased activity of HSP90AB1 protein (PMID 22895790)

Effects on cell and tissue processes:
- the compound analog results in decreased positive regulation of cell population proliferation, in HEK293 Cells (PMID 22895790)
- the compound results in decreased positive regulation of cell population proliferation, in Ovary, Cell Line, Tumor (PMID 22895790)
- the compound results in decreased positive regulation of cell population proliferation, in Lung, Cell Line, Tumor (PMID 22895790)
- the compound results in decreased positive regulation of cell population proliferation, in Neuroglia, Cell Line, Tumor (PMID 22895790)
- the compound results in decreased positive regulation of cell population proliferation, in HEK293 Cells (PMID 22895790)
- the compound results in decreased positive regulation of glucose metabolic process, in HT29 Cells (PMID 22895790)
- the compound results in decreased positive regulation of glucose metabolic process, in Lung, Cell Line, Tumor (PMID 22895790)
- the compound results in decreased positive regulation of glucose metabolic process, in Ovary, Cell Line, Tumor (PMID 22895790)
- the compound results in decreased positive regulation of glucose metabolic process, in HEK293 Cells (PMID 22895790)

Compound: N-(5-methylisoxazol-3-yl)-2-(4-(thiophen-2-yl)-6-(trifluoromethyl)pyrimidin-2-ylthio)acetamide (MeSH C576667)
